Dinex
KEGG compound C19038

Properties:
Formula: C12H14N2O5
Exact mass: 266.0903
Mol weight: 266.25

Classification:
Pesticides > Obsolete pesticides > Insecticides > Acaricides

Cross-references:
CAS: 131-89-5
PubChem: 124489710
ChEBI: 82167
